ITT1 (SGD:S000004533)
Organism: Saccharomyces cerevisiae S288C
Type: Gene Ontology causal activity model

Annotated activities:
- ITT1 acts in regulation of translational termination [PMID 11570975]
- ITT1 has ubiquitin protein ligase activity; part of protein K6-linked ubiquitination [PMID 43008737]
- ITT1 has ubiquitin protein ligase activity [PMID 43008737]
- ITT1 has zinc ion binding [PMID 30358795]
Other statements:
- ITT1 has no recorded location [GO_REF:0000015]